Curated chemical-gene interactions, Comparative Toxicogenomics Database
Organism: Homo sapiens

Interactions in context:
- CYP1A1 protein results in increased activity of the compound (PMID 15725615)
- CYP1A2 protein results in increased activity of the compound (PMID 15725615)
- CYP1B1 protein results in increased activity of the compound (PMID 15725615)
- CYP2A13 protein results in increased activity of the compound (PMID 15725615)
- CYP2A6 protein results in increased activity of the compound (PMID 15725615)

Compound: N-methyl-N-2-(methylsulfinyl)ethylpropionic acid amide (MeSH C062567)
